Target: CYP2D6
Class: enzyme
Family: CYP2 family: drug metabolising subset
Genes: human CYP2D6

Ligands:
1. Approved drug: ajmalicine (inhibitor, inhibition; pKi 8.5; human; PMID 8487254)
2. TIQ-15 (inhibitor, inhibition; pIC50 6.5; human; PMID 29350534)
3. berberine (inhibitor, inhibition; pIC50 5.4; human; PMID 32987920)
4. compound 46c [PMID: 29350534] (inhibitor, inhibition; pIC50 5.6; human; PMID 29350534)
5. polyphyllin H (inhibitor, competitive; pKi 5.2; human; PMID 39210686)